Curated chemical-gene interactions, Comparative Toxicogenomics Database
Organism: Chlorocebus aethiops

Effects on cell and tissue processes:
- the compound inhibits the reaction [Shiga Toxin 1 results in decreased cellular metabolic process], in Vero Cells (PMID 36535555)
- the compound inhibits the reaction [Shiga Toxin 2 results in decreased cellular metabolic process], in Vero Cells (PMID 36535555)

Compound: morin (MeSH C008548)
